Text mining of the figure suggests these Homo sapiens genes: TNF, TAB1, TAB2, TRADD, TRAF2, RIPK1, FADD, CASP8, RIPK3, MDM2, MLKL, BAX, SLC7A11, CASP3, PEBP1, GPX4, SLC3A2, GC, LPCAT3, ACSL4

Caption: Schematic of the signaling pathway interactions in apoptosis, necroptosis and ferroptosis. Programmed cell death pathways are not independent pathways but are connected at many levels. This scheme demonstrates how the pathways are related and why blocking only one pathway may not be adequate to mitigate radiation damage.
Paper: Anti-Ferroptosis Drug Enhances Total-Body Irradiation Mitigation by Drugs that Block Apoptosis and Necroptosis. Stephanie Thermozier, et al. Radiat Res. ;193(5):435-450. PMC7299160, F11
Pathway figure: Anti-Ferroptosis Drug Enhances Total-Body Irradiation Mitigation by Drugs that Block Apoptosis and Necroptosis
